# Pla2g2f, phospholipase A2, group IIF (Rattus norvegicus)

Lipid-related gene in the LIPID MAPS Proteome Database (LMP013642). Gene ID 690388. UniProt D3ZLB5.

Alternate names: group IIF secretory phospholipase A2;
Map Location: 5q36
Catalytic Activity: Phosphatidylcholine + H(2)O = 1- acylglycerophosphocholine + a carboxylate
Cofactor: Note=Binds 1 calcium ion per subunit. ;
Similarity: Belongs to the phospholipase A2 family
Subcellular Location: Secreted .
KEGG pathways: Arachidonic acid metabolism; Ether lipid metabolism; Fat digestion and absorption; Glycerophospholipid metabolism; Linoleic acid metabolism; Metabolic pathways; Pancreatic secretion; Ras signaling pathway; Vascular smooth muscle contraction; alpha-Linolenic acid metabolism
Reactome pathways: Acyl chain remodelling of PC; Acyl chain remodelling of PE; Acyl chain remodelling of PG; Acyl chain remodelling of PI; Acyl chain remodelling of PS; Glycerophospholipid biosynthesis; Metabolism; Metabolism of lipids and lipoproteins; Phospholipid metabolism; Synthesis of PA
GO function: calcium ion binding (IEA); phospholipase A2 activity (IEA)
GO process: lipid catabolic process (IEA); phospholipid metabolic process (IEA)
GO component: extracellular region (IEA)
Domains: Phospholipase A2; Phospholipase A2 domain; Phospholipase A2, active site